vegfab (ZFIN:ZDB-GENE-030131-4605)
GO-CAM causal activity model. Organism: Danio rerio.

Annotated activities:
- vegfab acts causally upstream of or within sprouting angiogenesis [PMID 22516065]